TMPRSS12 (Homo sapiens): relations recorded in Comparative Toxicogenomics Database

TMPRSS12 is affected by benzo[a]pyrene [PMID 27901495].